Pathway figure: DAMP/PAMP PPR pathway manipulation
Paper: The Role of Danger Associated Molecular Patterns in Human Fetal Membrane Weakening. Justin G. Padron, et al. Front Physiol. 2020;11:602. PMC7311766, F2
Text mining of the figure suggests these Homo sapiens genes: MAL, MYD88, SYK, GIT2, NLRP3, GSK3B, IRF1, IRF5, TOLLIP

Caption: DAMP/PAMP PPR pathway manipulation. (A) TLR, Mincle, and P2X7 receptor activation regulated by DAMP and PAMP signaling have been shown to stimulate downstream pathways involving various modulatory proteins (ERK, GSK3B, GIT2, SYK). This may activate AP-1, NFkB, IRF1/5, or inflammasome activation that leads to induction of pro-inflammatory cytokines. Studies have demonstrated different areas of modulation (1–8) that can manipulate DAMP/PAMP mediated inflammation associated with PTB. (B) The supporting table lists several interventions that demonstrate the manipulation of the DAMP/PAMP mediated pathways that correspond to the different areas of modulation.
